Drug: Phenelzine (BAN)
KEGG drug D08349

## Properties
  Formula: C8H12N2
  Exact mass: 136.1000
  Mol weight: 136.19

## Efficacy
  Antidepressant, Monoamine oxidase (MAO) inhibitor

## Targets
  MAO

## Pathways of the targets
  Glycine, serine and threonine metabolism (hsa00260)
  Arginine and proline metabolism (hsa00330)
  Histidine metabolism (hsa00340)
  Tyrosine metabolism (hsa00350)
  Phenylalanine metabolism (hsa00360)
  Tryptophan metabolism (hsa00380)
  Drug metabolism - cytochrome P450 (hsa00982)
  Serotonergic synapse (hsa04726)
  Dopaminergic synapse (hsa04728)

## Class
  Neuropsychiatric agent
  DG01568  MAO inhibitor
  DG01519  Non-selective monoamine oxidase inhibitor

## Classification
  Anatomical Therapeutic Chemical (ATC) classification > N NERVOUS SYSTEM > N06 PSYCHOANALEPTICS > N06A ANTIDEPRESSANTS > N06AF Monoamine oxidase inhibitors, non-selective > N06AF03 Phenelzine
  Drug groups > Neuropsychiatric agent > DG01568  MAO inhibitor > DG01519  Non-selective monoamine oxidase inhibitor > DG00948  Phenelzine
  Target-based classification of drugs > Enzymes > Oxidoreductases (EC1) > Amine oxidases > MAO

## Comment
  Same as: C07430
  ATC code: N06AF03
  Chemical structure group: DG00948
  Product (DG00948): D00505<US>

## Cross-references
  CAS: 51-71-8
  PubChem: 96025036
  ChEBI: 8060
  LigandBox: D08349
  J-GLOBAL: J4.125D
